Curated chemical-gene interactions, Comparative Toxicogenomics Database
Organism: Rattus norvegicus

The compound results in decreased activity of protein:
- Ache (PMID 33497710)

Effects on cell and tissue processes:
- the compound results in decreased carboxylesterase activity, in Liver (PMID 33497710)
- the compound results in decreased carboxylesterase activity, in Serum (PMID 33497710)

Compound: azinphosmethyl oxon (MeSH C034434)
